erythromycin A biosynthesis

6 reactions in ModelSEED biochemistry, ordered through shared intermediates.

1. S-adenosyl-L-methionine:erythromycin-C 3''-O-methyltransferase (rxn03809): S-Adenosyl-homocysteine + H+ + Abomacetin <=> S-Adenosyl-L-methionine + Erythromycin C. EC 2.1.1.254
2. erythromycin-D,NADPH:oxygen oxidoreductase (12-hydroxylating) (rxn03811): Erythromycin C <=> Erythromycin D. EC 1.14.13.154
3. erythromycin-D,NADPH:oxygen oxidoreductase (12-hydroxylating) (rxn39504): NADPH + O2 + H+ + Erythromycin D => H2O + NADP + Erythromycin C. EC 1.14.13.154
4. erythromycin-B,NADPH:oxygen oxidoreductase (12-hydroxylating) (rxn03810): Abomacetin <=> Erythromycin B. EC 1.14.13.154
5. S-adenosyl-L-methionine:erythromycin-D 3''-O-methyltransferase (rxn03821): S-Adenosyl-homocysteine + H+ + Erythromycin B <=> S-Adenosyl-L-methionine + Erythromycin D. EC 2.1.1.254
6. erythromycin-B,NADPH:oxygen oxidoreductase (12-hydroxylating) (rxn39503): NADPH + O2 + H+ + Erythromycin B => H2O + NADP + Abomacetin

Classes: Macrolide Antibiotic Biosynthesis; Antibiotic Biosynthesis; Secondary Metabolite Biosynthesis

Contained in: superpathway of erythromycin biosynthesis (without sugar biosynthesis); superpathway of erythromycin biosynthesis